tRNA UpsiC (cpd11948) in ModelSEED biochemistry

formula C19H25N2O21P3R2, charge -4, mass 713.0

Synonyms: tRNA containing uridine at position 54

KEGG C01764

Consumed in:
- 5-10-Methylenetetrahydrofolate + FADH2 + tRNA UpsiC <=> FAD + Tetrahydrofolate + tRNA TpsiC (rxn06459, EC 2.1.1.74)
- S-Adenosyl-L-methionine + tRNA UpsiC <=> S-Adenosyl-homocysteine + H+ + tRNA TpsiC (rxn11951, EC 2.1.1.35)